Glycan: (D/LGalf)1 (GlcNAc)2 (Man)6
KEGG glycan G05138

Properties
* Mass: 1559.4
* Composition: (D/LGalf)1 (GlcNAc)2 (Man)6

Cross-references
* CCSD
* GlyTouCan: G65545WL
* JCGGDB: JCGG-STR011449
